One subsystem of Curated model of A. baumannii ATCC 19606 (BioModels MODEL2406250008), a genome-scale metabolic model of Acinetobacter baumannii ATCC 19606 = CIP 70.34 = JCM 6841: 1 reaction and 2 genes.

1. 5-methyltetrahydrofolate:NADP+ oxidoreductase, EC 1.5.1.20
   5,10-Methylenetetrahydrofolate + NADPH → 5-Methyltetrahydrofolate + NADP+  (cytoplasm)
   Genes: PROKKA_02214 or PROKKA_02853

Genes: PROKKA_02214, PROKKA_02853

Subsystem: One carbon pool by folate; rn01100 Metabolic pathways; rn01120 Microbial metabolism in diverse environments